Caspase-9 complex
Organism: Mus musculus
Complex Portal accession: CPX-3801
Also called: Active Caspase 9; Active Caspase-9; Initiator Caspase-9; Initiator Caspase 9
Assembly: Heterotetramer

A cysteine protease complex that is an apical protease of the intrinsic apoptosis pathway. Generates the active forms of Caspases-3 (CPX-3803) and Caspase-7 (CPX-3947) by limited proteolysis, and thereby transmit the apoptotic signal to the execution phase. Caspase-9 is mostly active as part of a multicomponent complex known as the apoptosome (CPX-3824), however it has residual catalytic activity on its own.

Properties: Heterotetramer that consists of two anti-parallel arranged heterodimers, each one formed by a 35 kDa (p35) and a 10 kDa (p10) subunit. Activation is achieved by dimerisation of each of the proteolytically cleaved protomers.

Gene Ontology: cysteine-type endopeptidase activity (GO:0004197); caspase complex (GO:0008303); positive regulation of apoptotic process (GO:0043065)

Components:
1. Casp9 processed chain (Caspase-9, UniProt Q8C3Q9-PRO_0000421173), 2 copies
2. Casp9 processed chain (Caspase-9, UniProt Q8C3Q9-PRO_0000421175), 2 copies

EC: 3.4.22.62
Evidence: biological system reconstruction evidence based on inference from background scientific knowledge used in manual assertion (ECO:0005547)
References: PMID 29500231